insulin:insulin receptor (insulin:insulin receptor [plasma membrane])
Signalling relations curated in SPIKE. Organism: Homo sapiens.
Generated from Reactome insulin_insulin_receptor__plasma_membrane_1. Matched to Reactome activated insulin receptor [plasma membrane]. Matched to Reactome activated insulin receptor [endosome membrane]

Complex with members: INS, INSR
Member of: IRS:activated insulin receptor (complex); SHC:activated insulin receptor (complex)
Upstream: insulin:insulin receptor activates (+) insulin:insulin receptor by phosphorylation. For the receptor to autophosphorylate requires a lysine at position 1030 to stabilize the gamma phosphate of ATP whilst the adenosine of ATP itself interacts with three glycines at residues 1003 - 1008. The first tyrosine residues to be autophosphorylated are 1158, 1162 and 1163 in the tyrosine kinase domain. This is shortly followed by tyrosine 972 in the juxtamembrane domain and tyrosines 1328 and 1330. These tyrosines fall into the three distinct tyrosine phosphorylation domains of the beta-subunit. In total there are 13 potential tyrosines that may be phosphorylated. The receptor phosphorylates itself in a trans rather than cis manner. That is one beta-subunit of the receptor phosphorylates the other rather than itself.Generated from reactome catalysis transmembrane_receptor_protein_tyrosine_kinase_activity_of_insulin_insulin_receptor__plasma_membrane_ and reaction Autophosphorylation of insulin receptor [Kahn, CR 1994, PMID 8039601] [White, MF 1994, PMID 8276779]
Downstream: insulin:insulin receptor activates (+) insulin:insulin receptor by phosphorylation. For the receptor to autophosphorylate requires a lysine at position 1030 to stabilize the gamma phosphate of ATP whilst the adenosine of ATP itself interacts with three glycines at residues 1003 - 1008. The first tyrosine residues to be autophosphorylated are 1158, 1162 and 1163 in the tyrosine kinase domain. This is shortly followed by tyrosine 972 in the juxtamembrane domain and tyrosines 1328 and 1330. These tyrosines fall into the three distinct tyrosine phosphorylation domains of the beta-subunit. In total there are 13 potential tyrosines that may be phosphorylated. The receptor phosphorylates itself in a trans rather than cis manner. That is one beta-subunit of the receptor phosphorylates the other rather than itself.Generated from reactome catalysis transmembrane_receptor_protein_tyrosine_kinase_activity_of_insulin_insulin_receptor__plasma_membrane_ and reaction Autophosphorylation of insulin receptor [Kahn, CR 1994, PMID 8039601] [White, MF 1994, PMID 8276779]